Glycine biosynthesis in Persephonella marina (strain DSM 14350 / EX-H1)

Class: Amino-acid biosynthesis

Sub-pathway: glycine from L-serine
Step 1 of 1: Serine hydroxymethyltransferase, gene glyA (PERMA_1104), UniProt C0QQE4, EC 2.1.2.1
  (6R)-5,10-methylene-5,6,7,8-tetrahydrofolate + glycine + H2O = (6S)-5,6,7,8-tetrahydrofolate + L-serine [RHEA:15481]
  Cofactors: pyridoxal 5'-phosphate
  Location: Cytoplasm
  Evidence for the pathway: by sequence model
